geraniol (part 2 of 2)
Mus musculus, Comparative Toxicogenomics Database, MeSH C007836

- geraniol inhibits the reaction [1-Methyl-4-phenyl-1,2,3,6-tetrahydropyridine results in increased glutathione metabolic process], in Corpus Striatum (PMID 23943375)
- geraniol inhibits the reaction [[1-Methyl-4-phenyl-1,2,3,6-tetrahydropyridine results in increased glutathione metabolic process] which results in decreased abundance of Glutathione], in Corpus Striatum (PMID 23943375)
- geraniol inhibits the reaction [9,10-Dimethyl-1,2-benzanthracene results in increased glutathione metabolic process], in Erythrocytes (PMID 23033690)
- geraniol inhibits the reaction [9,10-Dimethyl-1,2-benzanthracene results in increased glutathione metabolic process], in Skin (PMID 23033690)
- geraniol inhibits the reaction [9,10-Dimethyl-1,2-benzanthracene results in increased glutathione metabolic process], in Liver (PMID 23033690)
- geraniol inhibits the reaction [[9,10-Dimethyl-1,2-benzanthracene results in increased glutathione metabolic process] which results in decreased abundance of Glutathione], in Erythrocytes (PMID 23033690)
- geraniol inhibits the reaction [[9,10-Dimethyl-1,2-benzanthracene results in increased glutathione metabolic process] which results in decreased abundance of Glutathione], in Skin (PMID 23033690)
- geraniol inhibits the reaction [[9,10-Dimethyl-1,2-benzanthracene results in increased glutathione metabolic process] which results in decreased abundance of Glutathione], in Liver (PMID 23033690)
- geraniol inhibits the reaction [Dextran Sulfate results in increased glutathione metabolic process], in Colon (PMID 26190278)
- geraniol inhibits the reaction [[Dextran Sulfate results in increased glutathione metabolic process] which results in decreased abundance of Glutathione], in Colon (PMID 26190278)
- geraniol inhibits the reaction [Tetradecanoylphorbol Acetate results in increased glutathione metabolic process], in Skin (PMID 23399806)
- geraniol inhibits the reaction [[Tetradecanoylphorbol Acetate results in increased glutathione metabolic process] which results in decreased abundance of Glutathione], in Skin (PMID 23399806)
- geraniol inhibits the reaction [[Probenecid co-treated with 1-Methyl-4-phenyl-1,2,3,6-tetrahydropyridine] results in decreased glutathione peroxidase activity], in Brain (PMID 24768735)
- geraniol inhibits the reaction [Tetradecanoylphorbol Acetate results in increased glutathione peroxidase activity], in Skin (PMID 22760862)
- geraniol inhibits the reaction [[9,10-Dimethyl-1,2-benzanthracene results in increased negative regulation of transferase activity] which results in decreased glutathione transferase activity], in Liver (PMID 23033690)
- geraniol inhibits the reaction [Tetradecanoylphorbol Acetate results in increased glutathione transferase activity], in Skin (PMID 22760862)
- geraniol inhibits the reaction [ovalbumin-alum results in increased histamine secretion involved in inflammatory response], in Serum (PMID 30254419)
- geraniol inhibits the reaction [Tetradecanoylphorbol Acetate results in increased leukocyte migration involved in inflammatory response], in Dermis (PMID 22760862)
- geraniol inhibits the reaction [Tetradecanoylphorbol Acetate results in increased lipid catabolic process], in Skin (PMID 22760862)
- geraniol affects lipid homeostasis, in Liver (PMID 26141755)
- [geraniol affects lipid homeostasis] which results in decreased abundance of Lipids, in Liver (PMID 26141755)
- 2-chloro-5-nitrobenzanilide inhibits the reaction [geraniol inhibits the reaction [[lipopolysaccharide, E coli O55-B5 co-treated with Galactosamine] results in increased lipid oxidation]], in Liver (PMID 30550845)
- 2-chloro-5-nitrobenzanilide inhibits the reaction [geraniol inhibits the reaction [[[lipopolysaccharide, E coli O55-B5 co-treated with Galactosamine] results in increased lipid oxidation] which results in increased abundance of Malondialdehyde]], in Liver (PMID 30550845)
- geraniol inhibits the reaction [1-Methyl-4-phenyl-1,2,3,6-tetrahydropyridine results in increased lipid oxidation], in Corpus Striatum (PMID 23943375)
- geraniol inhibits the reaction [[1-Methyl-4-phenyl-1,2,3,6-tetrahydropyridine results in increased lipid oxidation] which results in increased abundance of Malondialdehyde], in Corpus Striatum (PMID 23943375)
- geraniol inhibits the reaction [9,10-Dimethyl-1,2-benzanthracene results in increased lipid oxidation], in Plasma (PMID 23033690)
- geraniol inhibits the reaction [9,10-Dimethyl-1,2-benzanthracene results in increased lipid oxidation], in Erythrocytes (PMID 23033690)
- geraniol inhibits the reaction [9,10-Dimethyl-1,2-benzanthracene results in increased lipid oxidation], in Skin (PMID 23033690)
- geraniol inhibits the reaction [[9,10-Dimethyl-1,2-benzanthracene results in increased lipid oxidation] which results in increased abundance of Thiobarbituric Acid Reactive Substances], in Plasma (PMID 23033690)
- geraniol inhibits the reaction [[9,10-Dimethyl-1,2-benzanthracene results in increased lipid oxidation] which results in increased abundance of Thiobarbituric Acid Reactive Substances], in Erythrocytes (PMID 23033690)
- geraniol inhibits the reaction [[9,10-Dimethyl-1,2-benzanthracene results in increased lipid oxidation] which results in increased abundance of Thiobarbituric Acid Reactive Substances], in Skin (PMID 23033690)
- geraniol inhibits the reaction [Dextran Sulfate results in increased lipid oxidation], in Colon (PMID 26190278)
- geraniol inhibits the reaction [[Dextran Sulfate results in increased lipid oxidation] which results in increased abundance of Thiobarbituric Acid Reactive Substances], in Colon (PMID 26190278)
- geraniol inhibits the reaction [Dietary Fats results in increased lipid oxidation], in Serum (PMID 27107694)
- geraniol inhibits the reaction [[Dietary Fats results in increased lipid oxidation] which results in increased abundance of Thiobarbituric Acid Reactive Substances], in Serum (PMID 27107694)
- geraniol inhibits the reaction [[lipopolysaccharide, E coli O55-B5 co-treated with Galactosamine] results in increased lipid oxidation], in Liver (PMID 30550845)
- geraniol inhibits the reaction [[[lipopolysaccharide, E coli O55-B5 co-treated with Galactosamine] results in increased lipid oxidation] which results in increased abundance of Malondialdehyde], in Liver (PMID 30550845)
- geraniol inhibits the reaction [Tetradecanoylphorbol Acetate results in increased lipid oxidation], in Skin (PMID 23399806)
- geraniol inhibits the reaction [[Tetradecanoylphorbol Acetate results in increased lipid oxidation] which results in increased abundance of Malondialdehyde], in Skin (PMID 23399806)
- geraniol inhibits the reaction [[Tetradecanoylphorbol Acetate results in increased negative regulation of NAD(P)H oxidase activity] which results in decreased NADPH:quinone reductase activity], in Skin (PMID 23399806)
- geraniol results in increased negative regulation of angiogenesis, in Blood Vessels (PMID 26154255)
- geraniol results in increased negative regulation of blood vessel endothelial cell migration, in Endothelial Cells, Cell Line (PMID 26154255)
- geraniol results in increased negative regulation of calcium ion transmembrane transport via high voltage-gated calcium channel, in Heart Ventricles, Myocytes, Cardiac, Cells, Cultured (PMID 24862086)
- geraniol results in increased negative regulation of cell population proliferation, in Leukocytes, Tumor Cells, Cultured (PMID 1988098)
- geraniol results in increased negative regulation of cell population proliferation, in Melanocytes, Tumor Cells, Cultured (PMID 1988098)
- geraniol results in increased negative regulation of cell population proliferation, in Melanocytes, Cell Line, Tumor (PMID 9164984)
- mevalonolactone inhibits the reaction [geraniol results in increased negative regulation of cell population proliferation], in Leukocytes, Tumor Cells, Cultured (PMID 1988098)
- geraniol inhibits the reaction [[Alendronate co-treated with Lovastatin co-treated with lipopolysaccharide, E coli O55-B5] results in increased negative regulation of cholesterol biosynthetic process], in RAW 264.7 Cells (PMID 21430599)
- geraniol results in increased negative regulation of cholesterol biosynthetic process, in Liver (PMID 24875281)
- geraniol results in increased negative regulation of delayed rectifier potassium channel activity, in Heart Ventricles, Myocytes, Cardiac, Cells, Cultured (PMID 24862086)
- geraniol inhibits the reaction [Lovastatin results in increased negative regulation of fat cell differentiation], in 3T3-L1 Cells (PMID 8773465)
- geraniol inhibits the reaction [9,10-Dimethyl-1,2-benzanthracene results in increased negative regulation of glutathione peroxidase activity], in Erythrocytes (PMID 23033690)
- geraniol inhibits the reaction [9,10-Dimethyl-1,2-benzanthracene results in increased negative regulation of glutathione peroxidase activity], in Skin (PMID 23033690)
- geraniol inhibits the reaction [Tetradecanoylphorbol Acetate results in increased negative regulation of glutathione peroxidase activity], in Skin (PMID 23399806)
- [geraniol results in decreased response to psychosocial stress] which results in increased negative regulation of I-kappaB kinase/NF-kappaB signaling, in Prefrontal Cortex (PMID 26454213)
- geraniol results in increased negative regulation of inward rectifier potassium channel activity, in Heart Ventricles, Myocytes, Cardiac, Cells, Cultured (PMID 24862086)
- geraniol inhibits the reaction [1-Methyl-4-phenyl-1,2,3,6-tetrahydropyridine results in increased negative regulation of locomotion involved in locomotory behavior] (PMID 23943375)
- geraniol inhibits the reaction [9,10-Dimethyl-1,2-benzanthracene results in increased negative regulation of multicellular organism growth], in Body Regions (PMID 23033690)
- geraniol inhibits the reaction [Tetradecanoylphorbol Acetate results in increased negative regulation of NAD(P)H oxidase activity], in Skin (PMID 23399806)
- geraniol inhibits the reaction [9,10-Dimethyl-1,2-benzanthracene results in increased negative regulation of organ growth], in Liver (PMID 23033690)
- geraniol results in increased negative regulation of stress fiber assembly, in Endothelial Cells, Cell Line (PMID 26154255)
- geraniol inhibits the reaction [9,10-Dimethyl-1,2-benzanthracene results in increased negative regulation of superoxide dismutase activity], in Erythrocytes (PMID 23033690)
- geraniol inhibits the reaction [9,10-Dimethyl-1,2-benzanthracene results in increased negative regulation of superoxide dismutase activity], in Skin (PMID 23033690)
- geraniol inhibits the reaction [Dextran Sulfate results in increased negative regulation of superoxide dismutase activity], in Colon (PMID 26190278)
- geraniol inhibits the reaction [Tetradecanoylphorbol Acetate results in increased negative regulation of superoxide dismutase activity], in Skin (PMID 23399806)
- geraniol inhibits the reaction [9,10-Dimethyl-1,2-benzanthracene results in increased negative regulation of transferase activity], in Liver (PMID 23033690)
- geraniol results in increased negative regulation of voltage-gated potassium channel activity involved in ventricular cardiac muscle cell action potential repolarization, in Heart Ventricles, Myocytes, Cardiac, Cells, Cultured (PMID 24862086)
- geraniol results in decreased neuronal action potential propagation, in Sciatic Nerve (PMID 27277137)
- geraniol inhibits the reaction [1-Methyl-4-phenyl-1,2,3,6-tetrahydropyridine results in decreased neuron projection maintenance], in Corpus Striatum, Dopaminergic Neurons, Presynaptic Terminals (PMID 24103762)
- geraniol inhibits the reaction [[1-Methyl-4-phenyl-1,2,3,6-tetrahydropyridine results in decreased neuron projection maintenance] which results in decreased expression of TH protein], in Corpus Striatum, Dopaminergic Neurons, Presynaptic Terminals (PMID 24103762)
- geraniol inhibits the reaction [Dextran Sulfate results in increased nitric oxide metabolic process], in Colon (PMID 26190278)
- geraniol inhibits the reaction [[Dextran Sulfate results in increased nitric oxide metabolic process] which results in increased abundance of Nitrites], in Colon (PMID 26190278)
- geraniol inhibits the reaction [lipopolysaccharide, E coli O55-B5 results in increased positive regulation of apoptotic process], in Lung (PMID 29050341)
- geraniol inhibits the reaction [lipopolysaccharide, E coli O55-B5 results in increased positive regulation of apoptotic process], in RAW 264.7 Cells (PMID 29050341)
- geraniol results in increased positive regulation of apoptotic process, in Endothelial Cells, Cell Line (PMID 26154255)
- geraniol inhibits the reaction [Dextran Sulfate results in increased positive regulation of cellular extravasation], in Colon, Leukocytes (PMID 26190278)
- geraniol inhibits the reaction [[lipopolysaccharide, E coli O55-B5 co-treated with Galactosamine] results in increased positive regulation of cellular extravasation], in Liver, Leukocytes (PMID 30550845)
- geraniol inhibits the reaction [Ovalbumin results in increased positive regulation of eosinophil extravasation], in Lung (PMID 27117312)
- geraniol inhibits the reaction [[Alendronate co-treated with Lovastatin co-treated with lipopolysaccharide, E coli O55-B5] results in increased positive regulation of inflammatory response], in RAW 264.7 Cells (PMID 21430599)
- geraniol promotes the reaction [lonafarnib inhibits the reaction [[Alendronate co-treated with Lovastatin co-treated with lipopolysaccharide, E coli O55-B5] results in increased positive regulation of inflammatory response]], in RAW 264.7 Cells (PMID 21430599)
- geraniol promotes the reaction [manumycin inhibits the reaction [[Alendronate co-treated with Lovastatin co-treated with lipopolysaccharide, E coli O55-B5] results in increased positive regulation of inflammatory response]], in RAW 264.7 Cells (PMID 21430599)
- geraniol promotes the reaction [tipifarnib inhibits the reaction [[Alendronate co-treated with Lovastatin co-treated with lipopolysaccharide, E coli O55-B5] results in increased positive regulation of inflammatory response]], in RAW 264.7 Cells (PMID 21430599)
- GLP1R protein promotes the reaction [geraniol results in increased positive regulation of insulin secretion], in Plasma (PMID 29070885)
- geraniol results in increased positive regulation of lymphocyte proliferation, in Lymph Nodes (PMID 33301901)
- [geraniol results in decreased response to psychosocial stress] which results in increased positive regulation of multicellular organism growth, in Body Regions (PMID 26454213)
- geraniol inhibits the reaction [[lipopolysaccharide, E coli O55-B5 co-treated with Galactosamine] results in increased positive regulation of necrotic cell death], in Liver (PMID 30550845)
- geraniol results in increased positive regulation of necrotic cell death, in Endothelial Cells, Cell Line (PMID 26154255)
- geraniol inhibits the reaction [1-Methyl-4-phenyl-1,2,3,6-tetrahydropyridine results in increased positive regulation of neuron death], in Substantia Nigra, Dopaminergic Neurons (PMID 23943375)
- geraniol inhibits the reaction [lipopolysaccharide, E coli O55-B5 results in increased positive regulation of neutrophil extravasation], in Lung (PMID 29050341)
- geraniol inhibits the reaction [[lipopolysaccharide, E coli O55-B5 results in increased positive regulation of neutrophil extravasation] which results in increased expression of MPO protein], in Lung (PMID 29050341)
- geraniol inhibits the reaction [Tetradecanoylphorbol Acetate results in increased positive regulation of neutrophil extravasation], in Skin (PMID 23399806)
- geraniol inhibits the reaction [[Alendronate co-treated with Lipopolysaccharides] results in increased positive regulation of nitric oxide biosynthetic process], in RAW 264.7 Cells (PMID 20304105)
- geraniol inhibits the reaction [Lipopolysaccharides results in increased positive regulation of nitric oxide biosynthetic process], in RAW 264.7 Cells (PMID 20506077)
- geraniol inhibits the reaction [[Pamidronate co-treated with lipopolysaccharide, E coli O55-B5] results in increased positive regulation of nitric oxide biosynthetic process], in RAW 264.7 Cells (PMID 21282739)
- geraniol inhibits the reaction [Tetradecanoylphorbol Acetate results in increased positive regulation of nitric oxide biosynthetic process], in Skin (PMID 23399806)
- geraniol inhibits the reaction [Tetradecanoylphorbol Acetate results in increased positive regulation of p38MAPK cascade], in Skin (PMID 23399806)
- geraniol inhibits the reaction [Lipopolysaccharides results in increased positive regulation of prostaglandin biosynthetic process], in RAW 264.7 Cells (PMID 20506077)
- geraniol inhibits the reaction [[Lipopolysaccharides results in increased positive regulation of prostaglandin biosynthetic process] which results in increased abundance of Dinoprostone], in RAW 264.7 Cells (PMID 20506077)
- geraniol inhibits the reaction [Dextran Sulfate results in increased positive regulation of protein import into nucleus], in Colon (PMID 26190278)
- geraniol inhibits the reaction [[Dextran Sulfate results in increased positive regulation of protein import into nucleus] which affects the localization of RELA protein], in Colon (PMID 26190278)
- geraniol inhibits the reaction [lipopolysaccharide, E coli O55-B5 results in increased positive regulation of protein import into nucleus], in RAW 264.7 Cells (PMID 29050341)
- geraniol inhibits the reaction [[lipopolysaccharide, E coli O55-B5 results in increased positive regulation of protein import into nucleus] which affects the localization of RELA protein], in RAW 264.7 Cells (PMID 29050341)
- geraniol inhibits the reaction [Lipopolysaccharides results in increased positive regulation of protein import into nucleus], in RAW 264.7 Cells (PMID 20506077)
- geraniol inhibits the reaction [[Lipopolysaccharides results in increased positive regulation of protein import into nucleus] which affects the localization of RELA protein], in RAW 264.7 Cells (PMID 20506077)
- geraniol inhibits the reaction [Dietary Fats results in increased positive regulation of reactive oxygen species biosynthetic process], in Aorta (PMID 27107694)
- geraniol inhibits the reaction [Dietary Fats inhibits the reaction [Acetylcholine inhibits the reaction [Phenylephrine results in increased positive regulation of vasoconstriction]]], in Aorta, Thoracic (PMID 27107694)
- geraniol results in increased positive regulation of wound healing, in Stomach (PMID 29248831)
- [geraniol results in decreased response to psychosocial stress] which results in increased psychomotor behavior (PMID 26454213)
- geraniol results in decreased response to psychosocial stress (PMID 26454213)
- [geraniol results in decreased response to psychosocial stress] which results in decreased expression of CASP1 protein modified form, in Prefrontal Cortex (PMID 26454213)
- [geraniol results in decreased response to psychosocial stress] which results in decreased expression of IL1B mRNA, in Prefrontal Cortex (PMID 26454213)
- [geraniol results in decreased response to psychosocial stress] which results in decreased expression of IL1B protein, in Prefrontal Cortex (PMID 26454213)
- [geraniol results in decreased response to psychosocial stress] which results in decreased expression of IL6 mRNA, in Prefrontal Cortex (PMID 26454213)
- [geraniol results in decreased response to psychosocial stress] which results in decreased expression of NLRP3 protein, in Prefrontal Cortex (PMID 26454213)
- [geraniol results in decreased response to psychosocial stress] which results in decreased expression of PYCARD protein, in Prefrontal Cortex (PMID 26454213)
- [geraniol results in decreased response to psychosocial stress] which results in decreased expression of TNF mRNA, in Prefrontal Cortex (PMID 26454213)
- [2-chloro-5-nitrobenzanilide results in decreased response to xenobiotic stimulus] which results in decreased susceptibility to geraniol, in Liver (PMID 30550845)
- geraniol inhibits the reaction [[Probenecid co-treated with 1-Methyl-4-phenyl-1,2,3,6-tetrahydropyridine] results in increased superoxide dismutase activity], in Brain (PMID 24768735)
- geraniol affects triglyceride homeostasis, in Plasma (PMID 26141755)
- [geraniol affects triglyceride homeostasis] which results in decreased abundance of Triglycerides, in Plasma (PMID 26141755)
- geraniol results in decreased vascular endothelial growth factor receptor-2 signaling pathway, in Endothelial Cells, Cell Line (PMID 26154255)
